MNXR168696: reaction in the MetaNetX namespace

Reaction: N-(5Z,8Z,11Z,14Z-eicosatetraenoyl)-1-(9Z-octadecenoyl)-sn-glycero-3-phosphoethanolamine + H2O = H(+) + 1-(9Z-octadecenoyl)-sn-glycero-3-phosphate + N-(5Z,8Z,11Z,14Z-eicosatetraenoyl)-ethanolamine
Mass and charge balanced.
Compounds:
- N-(5Z,8Z,11Z,14Z-eicosatetraenoyl)-1-(9Z-octadecenoyl)-sn-glycero-3-phosphoethanolamine (MNXM146040; chebi:85223), C43H75NO8P, charge -1, SMILES CCCCC/C=C\C/C=C\C/C=C\C/C=C\CCCC(=O)NCCOP(=O)([O-])OC[C@H](O)COC(=O)CCCCCCC/C=C\CCCCCCCC
- H2O (WATER; mnx:WATER), H2O, charge 0, SMILES [H]O[H]
- H(+) (MNXM1; mnx:PROTON), H, charge 1, SMILES [H+]
- 1-(9Z-octadecenoyl)-sn-glycero-3-phosphate (MNXM734215; chebi:74544), C21H39O7P, charge -2, SMILES CCCCCCCC/C=C\CCCCCCCC(=O)OC[C@@H](O)COP(=O)([O-])[O-]
- N-(5Z,8Z,11Z,14Z-eicosatetraenoyl)-ethanolamine (MNXM737355; chebi:2700), C22H37NO2, charge 0, SMILES CCCCC/C=C\C/C=C\C/C=C\C/C=C\CCCC(=O)NCCO

The same reaction in each source database:
- Rhea 45544: N-(5Z,8Z,11Z,14Z-eicosatetraenoyl)-1-(9Z-octadecenoyl)-sn-glycero-3-phosphoethanolamine + H2O = N-(5Z,8Z,11Z,14Z-eicosatetraenoyl)-ethanolamine + 1-(9Z-octadecenoyl)-sn-glycero-3-phosphate + H(+)
